Relations of Homo sapiens CCDC3 in Comparative Toxicogenomics Database, through Pathway Commons
This database curates links between chemicals and genes. Its gene-to-gene pairs are inferred by rule, often only because both genes are linked to the same chemical, so the cited papers may not show a direct effect.

CCDC3 has its expression controlled by NOG [PMID 27188386]; TGFB1 [PMID 30165855].
CCDC3 is affected by 17beta-estradiol [PMID 20660070, 30165855]; 4,4'-sulfonyldiphenol [PMID 31601247]; 8-Br-cAMP [PMID 22079614]; Arsenic [PMID 32525701]; CGP 52608 [PMID 28238834]; S-(1,2-dichlorovinyl)-L-cysteine [PMID 35811015]; acrylamide [PMID 30807115, 32763439]; aflatoxin B1 [PMID 30157460, 32234424]; aldehyde [PMID 25014914]; all-trans-retinoic acid [PMID 23724009, 23830798, 33167477]; benzo[a]pyrene [PMID 22228805, 27901495, 32234424, 34015484]; butanal [PMID 26079696]; carbamazepine [PMID 25979313]; cisplatin [PMID 27392435]; cyclosporin A [PMID 27989131]; dorsomorphin [PMID 27188386]; doxorubicin [PMID 29803840, 30031762]; fulvestrant [PMID 31601247]; lipopolysaccharide [PMID 35811015]; nickel sulfate [PMID 22714537]; pentanal [PMID 26079696]; progesterone [PMID 20660070]; propanal [PMID 26079696]; silicon dioxide [PMID 23806026, 25895662]; sodium arsenite [PMID 22714537, 29301061, 34032870].
CCDC3 is affected by sulforaphane [PMID 31838189]; trichostatin A [PMID 24935251, 26272509, 27188386]; valproic acid [PMID 23179753, 24383497, 24935251, 25979313, 26272509, 27188386 and 2 more]; vorinostat [PMID 26272509, 27188386].
CCDC3 is in a complex with RORA.